C5orf24 (chromosome 5 open reading frame 24)
Signalling relations curated in SPIKE. Organism: Homo sapiens.

- Upstream: ATM regulates (effect not stated) C5orf24 by phosphorylation [Matsuoka 2007, PMID 17525332]